A compound

[Properties]
  Formula: C23H32O5
  Exact mass: 388.225
  Mol weight: 388.4972

Name of this compound: 11alpha,17beta-Dihydroxyandrost-4-en-3-one diacetate
KEGG compound C15372
Also called: 11alpha-Hydroxytestosterone diacetate

[Cross-references]
  PubChem: 17396369
  ChEBI: 79874
  NIKKAJI: J2.794.255E
